# ANKRD2
Type: protein
Organism: Homo sapiens
Identifier: Q9GZV1
Protein name: Ankyrin repeat domain-containing protein 2

Curated causal relations that act on it:
1. AKT2 (RAC-beta serine/threonine-protein kinase) up-regulates ANKRD2 by phosphorylation at Ser99 (QERVRKTsLDLRREI).
  Evidence (PMID 21737686; Mus musculus, C2C12 cell, myoblast): In vitro and in vivo studies confirmed that akt phosphorylates ankrd2 at ser-99. moreover, the forced expression of a phosphorylation-defective mutant form of ankrd2 in c2c12 myoblasts promoted a faster differentiation program, implicating akt-dependent phosphorylation at ser-99 in the negative regulation of myogenesis in response to stress conditions.